Type: protein
Organism: Homo sapiens

Targets:
- [this protein] up-regulates the activity of CACNA1H by binding. PMID 30736831
- [this protein] up-regulates the quantity of sodium(1+) (chemical) by relocalization. PMID 26772908

Regulator: SCNN1A
Identifier: P37088
Protein name: Epithelial sodium channel subunit alpha